Candidate Homo sapiens genes, from OCR of the figure and alias matching: BLVRA, SOD2, PROK2, TALDO1

Paper: PMC5789329
Pathway figure: Interplay between Selenium Levels and Replicative Senescence in WI-38 Human Fibroblasts: A Proteomic Approach
